Oxidized-Factor-F420 (cpd27742) in ModelSEED biochemistry

formula C19H20N3O11PR, charge -1; SMILES *C(=O)[C@H](C)OP(=O)([O-])OC[C@@H](O)[C@@H](O)[C@@H](O)Cn1c2nc(=O)[nH]c(=O)c-2cc2ccc(O)cc21

Synonyms: a coenzyme F420; a cofactor F420; a factor 420; an oxidized coenzyme F420; an oxidized factor 420

MetaCyc Factor-420, Oxidized-Factor-F420

Formed in:
- Methanophenazine + Reduced-Factor-F420 <=> Dihydromethanophenazine + Oxidized-Factor-F420 (rxn24614, EC 1.5.98.3)
- 12-Dehydrotetracycline + Reduced-Factor-F420 <=> Tetracycline + Oxidized-Factor-F420 (rxn41977, EC 1.3.98.4)
- O2 + 2 Reduced-Factor-F420 <=> 2 H2O + 2 Oxidized-Factor-F420 (rxn42219, EC 1.5.3.22)
- Reduced-Factor-F420 + 2,4-dinitrophenol hydride sigma-complex <=> H+ + Oxidized-Factor-F420 + 2,4-dinitrocyclohexan-1-one (rxn44605)
- 5a,11a-Dehydrooxytetracycline + Reduced-Factor-F420 <=> Oxytetracycline + Oxidized-Factor-F420 (rxn45932)
- 2 Oxidized-ferredoxins + Reduced-Factor-F420 <=> 2 H+ + Oxidized-Factor-F420 + 2 Reduced-ferredoxins (rxn46892, EC 1.5.7.2)
- NADP + Reduced-Factor-F420 <=> NADPH + H+ + Oxidized-Factor-F420 (rxn48291, EC 1.5.1.40)
- Reduced-Factor-F420 + (2S)-4-propyl-2,3-dihydro-1H-pyrrole-2-carboxylate <=> 4-propyl-L-proline + Oxidized-Factor-F420 (rxn57985)
- H+ + Reduced-Factor-F420 + (2S)-4-propylidene-2,3-dihydropyrrole-2-carboxylate <=> Oxidized-Factor-F420 + (2S)-4-propylidenepyrrolidine-2-carboxylate (rxn59228)
- H+ + Reduced-Factor-F420 + (2S)-4-propylidene-2,3-dihydropyrrole-2-carboxylate <=> Oxidized-Factor-F420 + (2S)-4-propyl-2,3-dihydro-1H-pyrrole-2-carboxylate (rxn59510)
Consumed in:
- H+ + 5,10-Methylenetetrahydromethanopterin + Oxidized-Factor-F420 <=> 5,10-Methenyltetrahydromethanopterin + Reduced-Factor-F420 (rxn17255, EC 1.5.98.1, 1.5.99.9)
- 5-Methyl-H4SPT + Oxidized-Factor-F420 <=> 5,10-Methylene-H4SPT + Reduced-Factor-F420 (rxn20187, EC 1.5.98.-, 1.5.99.-)
- 5-Methyl-H4MPT + Oxidized-Factor-F420 <=> 5,10-Methylenetetrahydromethanopterin + Reduced-Factor-F420 (rxn20192, EC 1.5.98.2, 1.5.99.11)
- H+ + 5,10-Methylene-H4SPT + Oxidized-Factor-F420 <=> methenyl-tetrahydrosarcinapterin + Reduced-Factor-F420 (rxn20214, EC 1.5.99.-)
- L-Lactaldehyde + Oxidized-Factor-F420 <=> 2-Oxopropanal + Reduced-Factor-F420 (rxn20835, EC 1.1.1.-, 1.1.98.5)
- beta-D-Glucose 6-phosphate + Oxidized-Factor-F420 <=> 6-phospho-D-glucono-1-5-lactone + Reduced-Factor-F420 (rxn21606, EC 1.1.98.2)
- H+ + Oxidized-Factor-F420 + 2,4,6-trinitrophenol hydride-Meisenheimer complex <=> Reduced-Factor-F420 + 2,4,6-TNP (rxn41358, EC 1.3.98.M5)
- Formate + H+ + Oxidized-Factor-F420 <=> CO2 + Reduced-Factor-F420 (rxn41775, EC 1.17.98.3)
- 3 H2O + H2S + 3 Oxidized-Factor-F420 <=> Sulfite + 3 Reduced-Factor-F420 (rxn42669, EC 1.8.98.3)
- 2 H+ + CoM + HTP + 2 Oxidized-Factor-F420 + 2 Reduced-ferredoxins <=> CoM-S-S-CoB + 2 Oxidized-ferredoxins + 2 Reduced-Factor-F420 (rxn43076, EC 1.8.98.4)
- Oxidized-Factor-F420 + 2,4,6-trinitrophenol dihydride-Meisenheimer complex, aci-nitro form <=> Reduced-Factor-F420 + 2,4,6-trinitrophenol hydride-Meisenheimer complex (rxn46304, EC 1.3.98.-)
- H2 + Oxidized-Factor-F420 <=> Reduced-Factor-F420 (rxn46893, EC 1.12.98.1)
- Oxidized-Factor-F420 + Secondary-Alcohols <=> LONG-CHAIN-KETONE + Reduced-Factor-F420 (rxn47773)
- ETR-Quinols + Oxidized-Factor-F420 <=> ETR-Quinones + Reduced-Factor-F420 (rxn48254, EC 1.1.98.4)